SynGO synapse annotation of Dbn1
Organism: Rattus norvegicus
Type: Gene Ontology causal activity model
Rationale: this paper shows that downregulation of Drebrin A using antisense oligonucleotides reduces clustering of F-actin in dendritic spines and reduces the density of spines in hippocampal neurons, which could be restored by re-expression of Drebrin A. This suggests that Drebrin controls the organization of the actin cytoskeleton and thereby regulates spine morphogenesis. Experimental description: rat hippocampal cultures were used: "[...] hippocampi were dissected from embryonic 18-d-old Wistar rats [...]". 23/11/2017 Pim - Overexpressed drebrin A is of rat species: "The cDNA of rat drebrin A tagged with enhanced green fluorescent protein (GFP) "

Annotated activities:
1. activity of Dbn1 [RNAi, cell-based assay, over expression analysis, wide-field fluorescence microscopy: PMID 12878700]
   part of: postsynaptic actin cytoskeleton organization (occurs in glutamatergic synapse (part of hippocampal formation)) [PMID 12878700]

Gene products: Dbn1